Human chemokines
GO-CAM causal activity model. Organism: Homo sapiens.
Gene products: ACKR3, CCL2, CCL5, CCR2, CCR5, CXCL11, CXCL12, CXCL8, CXCR2, CXCR3, CXCR4

Activities:
1. CXCR chemokine receptor binding, enabled by CXCL11 [PMID 25411203]
   input: CXCR3 [PMID 25411203]
   occurs in: membrane [PMID 25411203]

2. CXCR chemokine receptor binding, enabled by CXCL12 [PMID 25411203]
   input: CXCR4 [PMID 25411203]
   occurs in: membrane [PMID 25411203]

3. CXCR chemokine receptor binding, enabled by CXCL12 [PMID 25411203]
   input: ACKR3 [PMID 25411203]
   occurs in: membrane [PMID 25411203]

4. chemokine receptor binding, enabled by CCL2 [PMID 25411203]
   input: CCR2 [PMID 25411203]
   occurs in: membrane [PMID 25411203]

5. CXCR chemokine receptor binding, enabled by CXCL8 [PMID 25411203]
   input: CXCR2 [PMID 25411203]
   occurs in: membrane [PMID 25411203]

6. chemokine receptor binding, enabled by CCL5 [PMID 25411203]
   input: CCR5 [PMID 25411203]
   occurs in: membrane [PMID 25411203]

7. chemoattractant activity, enabled by CCL2 [PMID 25411203]
   occurs in: extracellular region [PMID 25411203]
   part of: macrophage chemotaxis [PMID 25411203]

8. activity of CCL2 [PMID 25411203]
   occurs in: monocyte [PMID 25411203]
   part of: positive regulation of cytosolic calcium ion concentration (occurs in monocyte) [PMID 25411203]